Pathway figure: Implication of various approaches employed by host-mediated resistance factors in defense against geminiviruses
Paper: Plant Antiviral Immunity Against Geminiviruses and Viral Counter-Defense for Survival. R. Vinoth Kumar. Front Microbiol. 2019;10:1460. PMC6607972, FIGURE 5

Caption: Implication of various approaches employed by host-mediated resistance factors in defense against geminiviruses. Plants implicate protein kinases (GRIK1 and SnRK1) and an autophagy pathway in several stages of the geminivirus infection cycle. Moreover, plant nuclear-bound RPT4 and EML1 inhibit viral transcription by preventing the binding of RNA polymerase II to viral chromatin. Plant kinases also prevent the nucleo-cytoplasmic trafficking of viral genomes through the sequestering of NIG (by WWP) from the cytoplasm to nuclear immune bodies. The NIK-mediated antiviral strategy involves the formation of a phosphorylated L10-LIMYB complex resulting in global translational suppression and prevention of polysome binding to viral transcripts. Membrane-localized BAMs are also employed by plants to assist with the cell-to-cell spread of RNA silencing.
